Pathway figure: JAK-STAT intracellular signaling pathway in myelofibrosis
Paper: Ruxolitinib for the treatment of myelofibrosis: its clinical potential. Alen Ostojic, et al. Ther Clin Risk Manag. 2012;8:95-103. PMC3295626, F1
Automatic matches of the figure's words to Homo sapiens gene names (unchecked): EPO, JAK2, SOCS1, MTOR

Caption: The JAK-STAT intracellular signaling pathway in myelofibrosis. Copyright © 2011, Nature Publishing Group. Reproduced with permission from Quintàs-Cardama A, Kantarjian H, Cortes J, Verstovsek S. Janus kinase inhibitors for the treatment of myeloproliferative neoplasias and beyond. Nat Rev Drug Discov. 2011;10(2):127–140.
